Text mining of the figure suggests these Homo sapiens genes: MGLL, PCCA, ADH7, ADH1C, ADH6, ADHFE1, GPR3, ADH1A, ADH1B, ADH5, ADH4

Caption: Four proposed pathways for propionyl-CoA synthesis in H. mediterranei. The reactions of the citramalate/2-oxobutyrate (path I), aspartate/2-oxobutyrate (path II), methylmalonyl-CoA (path III), and 3-hydroxypropionate pathways (path IV) are indicated. For more details on the candidate genes, see Table S2 in the supplemental material. Dashed lines indicate more than one reaction, and the circle represents the TCA cycle. The pathway intermediates that are cofed in the media are boxed, and the disrupted pathway steps are marked with “/”. Two precursors of PHBV, acetyl-CoA and propionyl-CoA, are converted to PHBV by β-ketothiolase, PhaB, and PhaEC. β-Ketothiolase has not been identified in haloarchaea. SucCD, succinate-CoA ligase (SucD, HFX_2471; SucC, HFX_2472).
Paper: Multiple Propionyl Coenzyme A-Supplying Pathways for Production of the Bioplastic Poly(3-Hydroxybutyrate-co-3-Hydroxyvalerate) in Haloferax mediterranei. Jing Han, et al. Appl Environ Microbiol. 2013 May;79(9):2922-2931. PMC3623125, Fig 1
Pathway figure: Four proposed pathways for propionyl-CoA synthesis in H
